Left side:
- UDP-4-dehydro-beta-L-rhamnose [UDP-4-dehydro-β-L-rhamnose]: CHEBI:141069; formula C15H20N2O16P2, charge -2; SMILES C[C@@H]1O[C@H](OP(=O)([O-])OP(=O)([O-])OC[C@H]2O[C@@H](n3ccc(=O)[nH]c3=O)[C@H](O)[C@@H]2O)[C@H](O)[C@H](O)C1=O
- NADPH [NADPH(4−)]: CHEBI:57783; formula C21H26N7O17P3, charge -4; SMILES NC(=O)C1=CN([C@@H]2O[C@H](COP(=O)([O-])OP(=O)([O-])OC[C@H]3O[C@@H](n4cnc5c(N)ncnc54)[C@H](OP(=O)([O-])[O-])[C@@H]3O)[C@@H](O)[C@H]2O)C=CC1
- H(+) [hydron]: CHEBI:15378; formula H, charge 1; SMILES [H+]
Right side:
- UDP-beta-L-rhamnose [UDP-β-L-rhamnose(2−)]: CHEBI:83836; formula C15H22N2O16P2, charge -2; SMILES C[C@@H]1O[C@H](OP(=O)([O-])OP(=O)([O-])OC[C@H]2O[C@@H](n3ccc(=O)[nH]c3=O)[C@H](O)[C@@H]2O)[C@H](O)[C@H](O)[C@H]1O
- NADP(+) [NADP(3−)]: CHEBI:58349; formula C21H25N7O17P3, charge -3; SMILES NC(=O)c1ccc[n+]([C@@H]2O[C@H](COP(=O)([O-])OP(=O)([O-])OC[C@H]3O[C@@H](n4cnc5c(N)ncnc54)[C@H](OP(=O)([O-])[O-])[C@@H]3O)[C@@H](O)[C@H]2O)c1
Reaction SMILES (left to right): C[C@@H]1O[C@H](OP(=O)([O-])OP(=O)([O-])OC[C@H]2O[C@@H](N3C=CC(=O)NC3=O)[C@H](O)[C@@H]2O)[C@H](O)[C@H](O)C1=O.NC(=O)C1=CN([C@@H]2O[C@H](COP(=O)([O-])OP(=O)([O-])OC[C@H]3O[C@@H](N4C=NC5=C4N=CN=C5N)[C@H](OP(=O)([O-])[O-])[C@@H]3O)[C@@H](O)[C@H]2O)C=CC1.[H+]>>C[C@@H]1O[C@H](OP(=O)([O-])OP(=O)([O-])OC[C@H]2O[C@@H](N3C=CC(=O)NC3=O)[C@H](O)[C@@H]2O)[C@H](O)[C@H](O)[C@H]1O.NC(=O)C1=CC=C[N+]([C@@H]2O[C@H](COP(=O)([O-])OP(=O)([O-])OC[C@H]3O[C@@H](N4C=NC5=C4N=CN=C5N)[C@H](OP(=O)([O-])[O-])[C@@H]3O)[C@@H](O)[C@H]2O)=C1
Status: approved, chemically balanced.

Enzymes curated in Swiss-Prot (3 proteins, 3 organisms):
- Arabidopsis thaliana (Mouse-ear cress): RHM2, Trifunctional UDP-glucose 4,6-dehydratase/UDP-4-keto-6-deoxy-D-glucose 3,5-epimerase/UDP-4-keto-L-rhamnose-reductase RHM2 (Q9LPG6; experimental; PMID:17190829)
- Botrytis cinerea (Noble rot fungus) (Botryotinia fuckeliana): Bifunctional UDP-4-keto-6-deoxyglucose-3,5-epimerase/-4-reductase (F8U972; physiological direction left-to-right; experimental; PMID:22102281)
- Pyricularia oryzae (Rice blast fungus) (Magnaporthe oryzae): PoMZ_10221, Bifunctional UDP-4-keto-6-deoxyglucose-3,5-epimerase/-4-reductase (F8U970; physiological direction left-to-right; experimental; PMID:22102281)

Literature: PMID:17190829

These participants make up RHEA:56892: UDP-4-dehydro-beta-L-rhamnose + NADPH + H(+) = UDP-beta-L-rhamnose + NADP(+)
Cross-references: MetaCyc RXN-10740
